The anti-TGEV effect of Lp-1s
Anti-TGEV Miller Strain Infection Effect of Lactobacillus plantarum Supernatant Based on the JAK-STAT1 Signaling Pathway. Kai Wang, et al. Front Microbiol. 2019;10:2540. PMC6851170, FIGURE 9

Proposed mechanism of the anti-TGEV effect of Lp-1s. Lp-1s increases IFN-β expression, and the binding of IFN-β to its receptor IFNAR leads to activation of the Janus family kinase (JAK) and subsequent activation of signal transduction and transcriptional activator 1 (STAT1) signaling cascades. These signaling pathways upregulate downstream interferon-stimulated genes (ISGs), including MX1, MX2, PKR, OAS, ISG15, and ZAP), which produce the corresponding antiviral proteins, e.g., ZAP and PKR, ultimately activating IFN-β to exert an antiviral effect.

Text mining of the figure suggests these Homo sapiens genes: IFNAR1, IFNAR2, JAK1, STAT1, MX2, OASL, ISG15
